MNXR122682: reaction in the MetaNetX namespace

Reaction: Heliocide H4 (MNXM18320) + a reduced two electron carrier (MNXM36) = (E)-beta-ocimene (MNXM733891) + hemigossypolone (MNXM738948) + Acceptor (MNXM8975)
Not balanced or not checked.

The same reaction in each source database:
- MetaCyc RXN-9180: hemigossypolone + (E)-beta-ocimene + an oxidized electron carrier => heliocide H4 + a reduced two electron carrier
- ModelSEED rxn43664: beta-Ocimene + Acceptor + hemigossypolone = HH4 + Donor-H2
